Ly6i: innate immunity interactions
Curated in InnateDB. Organism: Mus musculus.

- Stat4 interacts with Ly6i (transcriptional regulation; Ly6i dna). chromatin immunoprecipitation array, CD4-positive helper T cell, PMID 19710469